Reactions and enzymes of one metabolic pathway
1. arsenite + H2O + 2 oxidized azurin = arsenate + 2 reduced azurin + 2 H+
   enzyme: arsenate reductase (azurin) (EC 1.20.9.1)
   note: natural substrates, generic
   ids: KEGG R05751; MetaCyc 1.20.98.1-RXN; BRENDA BR29384
2. oxidized azurin + reduced c-type cytochrome = reduced azurin + oxidized c-type cytochrome
   enzyme: no enzyme assigned
   note: natural substrates, generic, protein
   ids: MetaCyc RXN-22434
3. H+ + dioxygen + reduced c-type cytochrome = H+ + H2O + oxidized c-type cytochrome
   enzyme: cytochrome-c oxidase (EC 7.1.1.9) [Homo sapiens MT-CO1, MT-CO2, MT-CO3; Mus musculus Mtco1, Mt-co2, mt-Co3; Saccharomyces cerevisiae S288C COX1, COX2, COX3; Arabidopsis thaliana COX1, COX2, COX3; Bacillus subtilis subsp. subtilis str. 168 ctaD, ctaC, ctaE, ctaF]
   note: natural substrates, generic, protein
   ids: MetaCyc CYTOCHROME-C-OXIDASE-RXN
Gene names in square brackets are Swiss-Prot proteins with that EC number.

Pathway: arsenite to oxygen electron transfer (via azurin) (MetaCyc pathway; reactions matched in BKMS-react)